Reactions with no subsystem in Saccharomyces cerevisiae S288C
Subsystem of iND750, a genome-scale metabolic model of Saccharomyces cerevisiae S288C. It holds 3 reactions.

reaction | equation | compartment | EC | gene rule | PMID
HCO3E: HCO3 equilibration reaction | CO2 + H2O ⇌ H+ + Bicarbonate | cytosol | 4.2.1.1 | - | -
HCO3Em: HCO3 equilibration reaction | CO2 + H2O ⇌ H+ + Bicarbonate | mitochondria | 4.2.1.1 | - | -
HCO3En: HCO3 equilibrium reaction  nuclear | CO2 + H2O ⇌ H+ + Bicarbonate | nucleus | 4.2.1.1 | - | -